# RRM2B
Type: protein
Organism: Homo sapiens
Identifier: Q7LG56
Protein name: Ribonucleoside-diphosphate reductase subunit M2 B

Curated causal relations that act on it:
1. UV stress (stimulus) up-regulates RRM2B (indirect).
  Evidence (PMID 14583450; Homo sapiens, PC-3 cell): Taken together, we conclude that UV-induced activation of p53R2 transcription and binding of p53R2 to hRRM1 to form RR holoenzyme are impaired in the p53-mutant cell line PC3.
2. ATM (Serine-protein kinase ATM) up-regulates RRM2B by phosphorylation at Ser72 (TAEEVDLsKDLPHWN).
  Evidence (PMID 19015526; Homo sapiens): Atm-mediated serine 72 phosphorylation stabilizes ribonucleotide reductase small subunit p53r2 protein against mdm2 to dna damage